Organism: Photobacterium profundum (strain SS9)

Member: Mannonate dehydratase, gene uxuA (PBPRB1874), UniProt Q6LG56, EC 4.2.1.8
  D-mannonate = 2-dehydro-3-deoxy-D-gluconate + H2O [RHEA:20097]
  Cofactors: Fe(2+), Mn(2+)
  Function: Catalyzes the dehydration of D-mannonate.
  Evidence for the pathway: by sequence model

Pathway: pentose and glucuronate interconversion (carbohydrate metabolism) in Photobacterium profundum (strain SS9).
